Curated model of A. baumannii AB5075 (BioModels MODEL2406250009): Phenylpropanoid biosynthesis
Organism: Acinetobacter baumannii AB5075
4 reactions and 2 genes.
The model assigns no subsystems; reactions are grouped by the KEGG pathway of their KEGG reaction, so a group may be only a fragment of its pathway.

1. 4-Coumarate:Coa Ligase (AMP-Forming) (4CMCOAS), EC 6.2.1.12
   ATP + CoA + Trans 4 Hydroxycinnamate => AMP + Diphosphate + P coumaroyl CoA  (cytosol)
   Genes: ABUW_2780

2. Feruloyl coenzyme A synthetase  AMP forming (CAFFCOA), EC 6.2.1.12
   ATP + CoA + 3,4-Dihydroxy-trans-cinnamate => AMP + Diphosphate + Caffeoyl-CoA  (cytosol)
   Genes: ABUW_2780

3. Coniferyl aldehyde dehydrogenase (COALDDH), EC 1.2.1.68
   H2O + NAD+ + Coniferyl aldehyde => 2 H+ + NADH + Ferulate  (cytosol)
   Genes: ABUW_2794

4. Feruloyl coenzyme A synthetase  AMP forming (FERULCOAS), EC 6.2.1.34, 6.2.1.12
   ATP + CoA + Ferulate => AMP + Diphosphate + Feruloyl-CoA  (cytosol)
   Genes: ABUW_2780